Organism: Saccharomyces cerevisiae S288C
Source: YHTP2008, clusters from affinity purification and mass spectrometry

Subunits:
- CBC2
- GBP2
- NAB3
- NPL3
- NRD1
- PAB1
- STO1
- TIF4632
- YRA2

Related known complex: Commitment Complex; snRNA cap binding complex; mRNA splicing, rRNA splicing; eIF4E/eIF4G/Pab1p complex; eIF4F

Complex: High-throughput cluster 65